Caption: A pathway showing the demethylation effects induced by CaA. Schematic illustration of the enzymatic DNA methylation and its modulation by the COMT-mediated metabolic O-methylation of CaA. During the COMT-mediated metabolic O-methylation of CaA, there was a deficiency of methyl donors (SAM), however, the formation of SAH would be markedly increased. It is hypothesized that elevated intracellular levels of SAH due to metabolic O-methylation of CaA may exert a strong feedback inhibition of DNMT-mediated DNA methylation.
Paper: Blockage of TGFβ-SMAD2 by demethylation-activated miR-148a is involved in caffeic acid-induced inhibition of cancer stem cell-like properties in vitro and in vivo. Yuan Li, et al. FEBS Open Bio. 2015;5:466-475. PMC4475776, F5
Pathway figure: A pathway showing the demethylation effects induced by CaA
